Pathway figure: Curcuminoids biosynthetic pathway constructed in E
Paper: A Combinatorial Approach to Optimize the Production of Curcuminoids From Tyrosine in Escherichia coli. Joana L. Rodrigues, et al. Front Bioeng Biotechnol. 2020;8:59. PMC7019186, F1

Caption: Curcuminoids biosynthetic pathway constructed in E. coli. Two molecules of CoA esters (coumaroyl-CoA or/and feruloyl-CoA) and one molecule of malonyl-CoA are needed to produce one molecule of curcuminoid (bisdemethoxycurcumin, demethoxycurcumin or curcumin). TAL, tyrosine ammonia lyase; C3H, 4-coumarate 3-hydroxylase; COMT, caffeic acid O-methyltransferase; CCoAOMT, caffeoyl-CoA O-methyltransferase; 4CL, 4-coumarate-CoA ligase; DCS, diketide-CoA synthase; CURS, curcumin synthase. Adapted from .
